Reaction: H+ + NADPH + 4-Oxonon-2-enal <-> NADP+ + 4-Oxononanal (SABIO-RK)
MetaNetX Reaction: MNXR132753

Homo sapiens: carbonyl reductase (NADPH) (EC 1.1.1.184), CBR3 (O75828), CBR1 (P16152). Source: Human Carbonyl Reductase Catalyzes Reduction of 4-Oxonon-2-enal (PMID 15476404).
  - 4-Oxonon-2-enal + NADPH => 4-Oxononanal + NADP+; recombinant; pH 7.4, 37 °C; Vmax 0.0001222 ± 8.683e-06 mol s^-1 g^-1, kcat 3.667 s^-1, concentration(NADPH) 0.0005 M, concentration(4-Oxonon-2-enal) 1e-05 to 0.001 M, kcat/Km(4-Oxonon-2-enal) 1.063e+04 ± 1817 M^-1 s^-1, Km(4-Oxonon-2-enal) 0.000345 ± 5.37e-05 M